A drug

[Properties]
Source: Sanguisorba officinalis
Component: Sanguisorbin, Ziyu-glycoside I, II, Tannin, Vitamin A

[Efficacy]
Antibacterial

Name of this drug: Sanguisorbae radix
KEGG drug D09159
Also called: Sanguisorba root; Burnet root

[Classification]
Risk category of Japanese OTC drugs > Third-class OTC drugs > Crude drugs > Sanguisorba root
Crude drugs > Dicot plants: rosids > Rosaceae (rose family)

[Comment]
Rosaceae (rose family) Burnet root

[Cross-references]
PubChem: 96025839
